MNXR132488: kynurenine--oxoglutarate transaminase

Reaction: L-leucine (MNXM1106761) + glyoxylate (MNXM69) = glycine (MNXM29) + 4-methyl-2-oxopentanoate (MNXM404)
Mass and charge balanced.
Compounds:
- L-leucine (MNXM1106761; chebi:57427), C6H13NO2, charge 0, SMILES CC(C)C[C@H]([NH3+])C(=O)[O-]
- glyoxylate (MNXM69; chebi:36655), C2HO3, charge -1, SMILES O=CC(=O)[O-]
- glycine (MNXM29; chebi:57305), C2H5NO2, charge 0, SMILES [NH3+]CC(=O)[O-]
- 4-methyl-2-oxopentanoate (MNXM404; chebi:17865), C6H9O3, charge -1, SMILES CC(C)CC(=O)C(=O)[O-]
EC numbers: 2.6.1.7 (kynurenine--oxoglutarate transaminase)

The same reaction in each source database:
- Rhea 69128: L-leucine + glyoxylate = 4-methyl-2-oxopentanoate + glycine
- SABIO-RK 13950: L-Leucine + Glyoxylate = Glycine + 4-Methyl-2-oxopentanoate
